# TGFA
Type: protein
Organism: Homo sapiens
Identifier: P01135
Protein name: Protransforming growth factor alpha

Curated causal relations that act on it:
1. SRC (Proto-oncogene tyrosine-protein kinase Src) up-regulates the activity of TGFA (indirect).
  Evidence (PMID 17251915; Homo sapiens): Ep2 can also promote the transactivation of epidermal growth factor receptor (egfr) expressed in colon cancer cells through src, which activates the proteolytic release of the egfr ligands amphiregulin (ar) and transforming growth factor-alfa (tgfalfa)125, thereby stimulating the egfr- network.
2. ADAM17 (Disintegrin and metalloproteinase domain-containing protein 17) up-regulates the activity of TGFA by cleavage.
  Evidence (PMID 26284334; Homo sapiens): ADAM17 is involved in the release and activation of several growth factors and cytokine receptor ligands. Among the growth factors activated by ADAM17 are TGF-alpha, amphiregulin, epiregulin and HB-EGF
3. SRC (Proto-oncogene tyrosine-protein kinase Src) up-regulates TGFA by cleavage.
  Evidence (PMID 17251915; Homo sapiens): Ep2 can also promote the transactivation of epidermal growth factor receptor (egfr) expressed in colon cancer cells through src, which activates the proteolytic release of the egfr ligands amphiregulin (ar) and transforming growth factor-alfa (tgfalfa)125, thereby stimulating the egfr- network.
4. ESR1 (Estrogen receptor) increases the expression of TGFA by transcriptional regulation (indirect).
  Evidence (PMID 11517191; Homo sapiens, breast cancer cell line): ER beta and ER alpha induced the expression of several endogenous genes such as pS2, TGF alpha, or the cyclin kinase inhibitor p21 but, in contrast to ER alpha, ER beta was unable to regulate c-myc proto-oncogene expression
5. ESR2 (Estrogen receptor beta) increases the expression of TGFA by transcriptional regulation (indirect).
  Evidence (PMID 11517191; Homo sapiens, breast cancer cell line): ER beta and ER alpha induced the expression of several endogenous genes such as pS2, TGF alpha, or the cyclin kinase inhibitor p21 but, in contrast to ER alpha, ER beta was unable to regulate c-myc proto-oncogene expression